Organism: Pseudomonas aeruginosa PAO1
Location: Cytoplasmic
Specific function: DNA binding, transcription regulatory region sequence-specific DNA binding

Protein: TetR family transcriptional regulator (PA2196)